References for The Lactate Permease (LctP) Family (TC 2.A.14)
============================================================

Dong, J.M., J.S. Taylor, D.J. Latour, S. Iuchi, and E.C.C. Lin. (1993). Three overlapping lct genes involved in L-lactate utilization by Escherichia coli. J. Bacteriol. 175: 6671-6678.
Dörries, M., L. Wöhlbrand, M. Kube, R. Reinhardt, and R. Rabus. (2016). Genome and catabolic subproteomes of the marine, nutritionally versatile, sulfate-reducing bacterium Desulfococcus multivorans DSM 2059. BMC Genomics 17: 918.
Garai, P., A. Lahiri, D. Ghosh, J. Chatterjee, and D. Chakravortty. (2015). Peptide utilizing carbon starvation gene yjiY is required for flagella mediated infection caused by Salmonella. Microbiology. [Epub: Ahead of Print]
Moraes, T.F. and R.A. Reithmeier. (2012). Membrane transport metabolons. Biochim. Biophys. Acta. 1818: 2687-2706.
Nunez, M.F., M.T. Pellicer, J. Badia, J. Aguilar, and L. Baldoma. (2001). The gene yghK linked to the glc operon of Escherichia coli encodes a permease for glycolate that is structurally and functionally similar to L-lactate permease. Microbiology 147: 1069-1077.
Núñez, M.F., O. Kwon, T.H. Wilson, J. Aguilar, L. Baldoma, and E.C. Lin. (2002). Transport of L-Lactate, D-Lactate, and glycolate by the LldP and GlcA membrane carriers of Escherichia coli. Biochem. Biophys. Res. Commun. 290: 824-829.
Rabus, R, D.L. Jack, D.J. Kelly, and M.H. Saier, Jr. (1999). TRAP transporters: an ancient family of extracytoplasmic solute-receptor-dependent secondary active transporters. Microbiology 145: 3431-3445.
Saier, M.H., Jr., B.H. Eng, S. Fard, J. Garg, D.A. Haggerty, W.J. Hutchinson, D.L. Jack, E.C. Lai, H.J. Liu, D.P. Nusinew, A.M. Omar, S.S. Pao, I.T. Paulsen, J.A. Quan, M. Sliwinski, T.T. Tseng, S. Wachi, and G.B. Young. (1999). Phylogenetic characterization of novel transport protein families revealed by genome analyses. Biochim. Biophys. Acta 1422: 1-56.